Regulon: Rv2011c regulon
Species: Mycobacterium tuberculosis H37Rv
Database: CoryneRegNet 7
Regulator gene: hypothetical protein

Activated targets (2):
- Rv2011c, hypothetical protein: site ATATATTGTCAAAGTTGGAGG, experimental (Minch et al. 2015), PMID 25581030
- PE34 (Rv3746c), PE family protein PE34: experimental (Minch et al. 2015), PMID 25581030

Repressed targets (25):
Operon starting at Rv0069c
  - glyA2 (Rv0070c), serine hydroxymethyltransferase: site TTCGATCACGGTGTCGGT, experimental (Minch et al. 2015), PMID 25581030
- Rv0158, transcriptional regulator: experimental (Minch et al. 2015), PMID 25581030
- Rv0473, transmembrane protein: experimental (Minch et al. 2015), PMID 25581030
Operon starting at Rv0690c
  - Rv0692, mycofactocin system protein MftB: site CATTTCGGCACTCGATGCCATATTGTG, experimental (Minch et al. 2015), PMID 25581030
- phoP (Rv0757), two component system response transcriptional positive regulator PhoP: site CCATGGTGGTCAACCCGCT, experimental (Minch et al. 2015), PMID 25581030
- mprA (Rv0981), two-component response regulator MrpA: experimental (Minch et al. 2015), PMID 25581030
Operon starting at Rv1883c
  - rpfC (Rv1884c), resuscitation-promoting factor RpfC: site CGGATTGATCAGGCCGGCGGTA and CGGATTGATCAGGCCGGCGGTA and CGGATTGATCAGGCCGGCGGTA, experimental (Minch et al. 2015), PMID 25581030
- Rv2012, hypothetical protein: site ATATATTGTCAAAGTTGGAGG, experimental (Minch et al. 2015), PMID 25581030
- pgsA3 (Rv2746c), CDP-diacylglycerol--glycerol-3-phosphate 3-phosphatidyltransferase: experimental (Minch et al. 2015), PMID 25581030
- argA (Rv2747), L-glutamate alpha-N-acetyltranferase: experimental (Minch et al. 2015), PMID 25581030
Operon starting at Rv3057c
  - Rv3058c, TetR family transcriptional regulator: experimental (Minch et al. 2015), PMID 25581030
- cyp136 (Rv3059), cytochrome P450 Cyp136: experimental (Minch et al. 2015), PMID 25581030
- Rv3075c, hypothetical protein: site CGTGCTGGTCAAGGTGAC, experimental (Minch et al. 2015), PMID 25581030
- Rv3076, hypothetical protein: experimental (Minch et al. 2015), PMID 25581030
- Rv3099c, hypothetical protein: experimental (Minch et al. 2015), PMID 25581030
- glmS (Rv3436c), glucosamine--fructose-6-phosphate aminotransferase: site GTTTGGCCACCGCGCACG, experimental (Minch et al. 2015), PMID 25581030
- Rv3437, transmembrane protein: site GTTTGGCCACCGCGCACG and GTTTGGCCACCGCGCACG, experimental (Minch et al. 2015), PMID 25581030
Operon starting at Rv3556c
  - nat (Rv3566c), arylamine N-acetyltransferase: experimental (Minch et al. 2015), PMID 25581030
- pcp (Rv0319), pyrrolidone-carboxylate peptidase: site ACGTGTTGGGCACG, experimental (Minch et al. 2015), PMID 25581030
- Rv0472c, HTH-type transcriptional regulator: site CGCACCTTGTCGGTAA, experimental (Minch et al. 2015), PMID 25581030
- Rv0774c, hypothetical protein: site CTGCTCAAATCGGAGCTAT and CTGCTCAAATCGGAGCTAT, experimental (Minch et al. 2015), PMID 25581030
- Rv1194c, hypothetical protein: site CGTGTTGAACAACTTGC, experimental (Minch et al. 2015), PMID 25581030
- lppE (Rv1881c), lipoprotein LppE: site TGGCCACGTTGGAG, experimental (Minch et al. 2015), PMID 25581030
- Rv2525c, hypothetical protein: site GCTGAGCACTTTGCAGCTA, experimental (Minch et al. 2015), PMID 25581030
- Rv3035, hypothetical protein: site GGGTTGGCCAGCTTGAAC, experimental (Minch et al. 2015), PMID 25581030
